MNXR139736: R09851

Reaction: Proansamitocin = 19-Chloroproansamitocin
Not balanced or not checked.

The same reaction in each source database:
- KEGG R09851: Proansamitocin <=> 19-Chloroproansamitocin
- ModelSEED rxn16692 (R09851): Proansamitocin = 19-Chloroproansamitocin
